A KEGG ortholog group

Functional classification
* KEGG Orthology (KO) > Brite Hierarchies > Viral protein families > Viral proteins
* Enzymes > 2. Transferases > 2.7  Transferring phosphorus-containing groups > 2.7.11  Protein-serine/threonine kinases > 2.7.11.1  non-specific serine/threonine protein kinase
* Viral proteins > dsDNA viruses > Autographa californica nuclear polyhedrosis virus

The ortholog described above: Alphabaculovirus probable serine/threonine-protein kinase 2
KEGG ortholog K26447
Symbol: PK2
EC: 2.7.11.1

References
* Morris TD et al. Identification of lef-7: a baculovirus gene affecting late gene expression. Virology 200:360-9 (1994) PMID:8178427
* Dever TE et al. Disruption of cellular translational control by a viral truncated eukaryotic translation initiation factor 2alpha kinase homolog. Proc Natl Acad Sci U S A 95:4164-9 (1998) PMID:9539707
